RTKI cpd
Chlorocebus aethiops, Comparative Toxicogenomics Database, MeSH C101044

RTKI cpd results in decreased phosphorylation of protein:
- EGFR, MAPK1, MAPK3 (PMID 19151764)
